A glycan

Properties:
Mass: 1194.1
Composition: (Glc)1 (GlcNAc)1 (Man)5

The glycan described above: (Glc)1 (GlcNAc)1 (Man)5
KEGG glycan G05554

Cross-references:
CCSD
GlyTouCan: G02363VZ
JCGGDB: JCGG-STR011753
